# 2-Deoxy-D-gluconate + NAD+ <=> 3-Dehydro-2-deoxy-D-gluconate + NADH + H+
KEGG reaction R04049

Equation
2-Deoxy-D-gluconate + NAD+ <=> 3-Dehydro-2-deoxy-D-gluconate + NADH + H+

Compounds
* NAD+ (C00003, C21H28N7O14P2)
* NADH (C00004, C21H29N7O14P2)
* H+ (C00080, H)
* 2-Deoxy-D-gluconate (C02782, C6H12O6)
* 3-Dehydro-2-deoxy-D-gluconate (C03926, C6H10O6)

Substrate-product pairs
* NAD+ / NADH (RC00001)
* 2-Deoxy-D-gluconate / 3-Dehydro-2-deoxy-D-gluconate (RC00089)

Enzymes
* 2-deoxy-D-gluconate 3-dehydrogenase (EC 1.1.1.125)

Cross-references
* RHEA: 12163
